MNXR105492: ATP-binding Cassette (ABC)

Reaction: H(+) (MNXM1) [side 1] + (6Z,9Z,12Z)-octadecatrienoate (MNXM3995) [side 2] + ADP (MNXM40333) [side 1] + phosphate (MNXM9) [side 1] = (6Z,9Z,12Z)-octadecatrienoate (MNXM3995) [side 1] + ATP (MNXM3) [side 1] + H2O (WATER) [side 1]
Mass and charge balanced. Transport between compartments.
EC numbers: 3.A.1.211.1

The same reaction in each source database:
- BiGG r1520 (ATP-binding Cassette (ABC)): ADP C10H12N5O10P2 [cytosol] + H+ [cytosol] + Phosphate [cytosol] + Gamma-linolenic acid [extracellular] = ATP C10H12N5O13P3 [cytosol] + H2O H2O [cytosol] + Gamma-linolenic acid [cytosol]
- VMH r1520: Water [cytosol] + ATP [cytosol] + gamma-linolenate [cytosol] => h [cytosol] + ADP [cytosol] + hydrogenphosphate [cytosol] + gamma-linolenate [extracellular]
